AAD15 (SGD:S000005525)
GO-CAM causal activity model. Organism: Saccharomyces cerevisiae S288C.

Annotated activities:
- AAD15 has aryl-alcohol dehydrogenase (NADP+) activity [sequence similarity: PMID 10572264]
- AAD15 acts in aldehyde metabolic process [sequence similarity: PMID 10572264]
Other statements:
- AAD15 has no recorded location [no data found: GO_REF:0000015]